Heme A biosynthesis in Caulobacter vibrioides (strain ATCC 19089 / CIP 103742 / CB 15) (Caulobacter crescentus)

Class: Porphyrin-containing compound metabolism

Sub-pathway: heme A from heme O
Step 1 of 1: Heme A synthase, gene ctaA (CC_1374), UniProt Q9A8H9, EC 1.17.99.9
  Fe(II)-heme o + 2 A + H2O => Fe(II)-heme a + 2 AH2 [RHEA:63388]
  Cofactors: heme b
  Location: Cell membrane; Multi-pass membrane protein
  Evidence for the pathway: by sequence model
